Atp5mc2 (MGI:MGI:1915192)
Organism: Mus musculus
Type: Gene Ontology causal activity model

Other statements:
- Atp5mc2 (located in mitochondrion) [high throughput direct assay: PMID 18614015]